Text mining of the figure suggests these Homo sapiens genes: HGF, SMO, NOTCH1, CTNNB1, APC
Text mining of the figure suggests these Mus musculus genes: Sulf1, Hgf, Smo, Notch1, Ctnnb1, Apc

Caption: Additional mechanisms by which Wnt/β-catenin signaling can be modulated in cancer. (A) In hepatocytes, β-catenin can be released from an additional membrane bound pool associated with the receptor C-MET. When engaged by HGF (hepatocyte growth factor), C-MET releases β-catenin into the cytoplasm with its eventual translocation into the nucleus. (B) Membrane-bound NOTCH1 can bind activated β-catenin and cause its lysosomal destruction, thereby inhibiting Wnt/β-catenin signaling. A decrease in NOTCH1 expression may therefore potentiate Wnt/β-catenin signaling in certain types of cancer. (C) Interactions with numerous proteins can modulate Wnt/β-catenin signaling at various levels in the pathway. SULF-1 (Sulfatase-1) can increase the efficiency of Wnt ligands by modulating their interactions with heparin sulfate proteoglycans in the extracellular environment. ATDC (Ataxia telangiectasia group D-complementing) protein can potentiate pathway activation through its interaction with DVL (Dishevelled). SMO (Smoothened) can increase Wnt/β-catenin signaling by an unknown mechanism. Undoubtedly, novel mechanisms will be uncovered to explain the complex context dependency of Wnt/β-catenin signaling.
Paper: Dysregulation of Wnt/β-catenin Signaling in Gastrointestinal Cancers. Bryan D. White, et al. Gastroenterology. ;142(2):219-232. PMC3285553, F3
Pathway figure: Additional mechanisms by which Wnt/Beta-catenin signaling can be modulated in cancer
